A glycan

Properties
Composition: (GalNAc)1 (LRha)2 (*)2

Name of this glycan: (GalNAc)1 (LRha)2 (*)2
KEGG glycan G11490

Cross-references
GlyTouCan: G27220OO
JCGGDB: JCGG-STR016444

References
Kaplan JB et al. Structural and genetic analyses of O polysaccharide from Actinobacillus actinomycetemcomitans serotype f. Infect Immun 69:5375-84 (2001) PMID:11500407
